Carbonates
Homo sapiens, Comparative Toxicogenomics Database, MeSH D002254

Carbonates results in decreased activity of protein:
- CA1, CA2, CA4, CA5A, CA9 (PMID 15664814)

Carbonates analog results in decreased activity of protein:
- CBS (PMID 19733148)

Interactions in context:
- [[[Bicarbonates co-treated with Carbon Dioxide] promotes the reaction [SOD1 protein binds to peroxycarbonic acid]] which results in increased reduction of peroxycarbonic acid] which results in increased chemical synthesis of Carbonates (PMID 19243126)
- [[SOD1 protein results in increased metabolism of Hydrogen Peroxide] results in increased oxidation of [Bicarbonates co-treated with Carbon Dioxide]] which results in increased chemical synthesis of Carbonates (PMID 19243126)
